Category: Solute carrier family 63, sphingosine phosphate transporters
Organism: Homo sapiens
Source: HGNC, mainclass

Members (3):
1. SPNS1, SPNS2, SPNS3